Organism: Pseudomonas aeruginosa PAO1
General function: Involved in ATP binding
Specific function: ATP + 5-phospho-D-ribosylamine + glycine = ADP + phosphate + N(1)-(5-phospho-D-ribosyl)glycinamide

Metabolites:
5'-Phospho-ribosylglycinamide; 5-Phosphoribosylamine; Adenosine triphosphate; ADP; Glycine; Glycineamideribotide; Hydrogen ion; Inorganic phosphate; N1-(5-phospho-β-D-ribosyl)glycinamide; Phosphate

Gene Ontology:
Function: adenyl nucleotide binding; adenyl ribonucleotide binding; ATP binding; binding; catalytic activity; ligase activity; ligase activity, forming carbon-nitrogen bonds; nucleoside binding; phosphoribosylamine-glycine ligase activity; purine nucleoside binding
Process: cellular aromatic compound metabolic process; cellular metabolic process; metabolic process; nucleobase metabolic process; purine base biosynthetic process; purine base metabolic process

Protein: Phosphoribosylamine--glycine ligase (purD, PA4855); also called GARS, Glycinamide ribonucleotide synthetase, Phosphoribosylglycinamide synthetase